# gap junction
Organism: Homo sapiens
Source: HGNC, functional category of intercellular communication

Members (21):
- GJA1, GJA10, GJA3, GJA4, GJA5, GJA8, GJA9, GJB1, GJB2, GJB3, GJB4, GJB5, GJB6, GJB7, GJC1, GJC2, GJC3, GJD2, GJD3, GJD4, GJE1